# PyrR regulon

Organism: Oceanobacillus iheyensis HTE831
Source: RegPrecise 3
Regulator type: RNA regulatory element
Size: 10 genes in 3 operons
Method: comparative genomics reconstruction; positions are relative to the first gene's start codon

Regulated operons:
- pyrP. Element: AGACACCTTTAATTC... at -173 (score 58.5). Genes: pyrP (OB2293): Uracil permease.
- pyrB-pyrC-carA-carB-pyrK-pyrD-pyrF-pyrE. Element: CAGCTTTTAATCAAA... at -165 (score 53.4). Genes: pyrB (OB1488): Aspartate carbamoyltransferase (EC 2.1.3.2); pyrC (OB1489): Dihydroorotase (EC 3.5.2.3); carA (OB1490): Carbamoyl-phosphate synthase small chain (EC 6.3.5.5); carB (OB1491): Carbamoyl-phosphate synthase large chain (EC 6.3.5.5); pyrK (OB1492): Dihydroorotate dehydrogenase electron transfer subunit (EC 1.3.3.1); pyrD (OB1493): Dihydroorotate dehydrogenase, catalytic subunit (EC 1.3.3.1); pyrF (OB1494): Orotidine 5'-phosphate decarboxylase (EC 4.1.1.23); pyrE (OB1495): Orotate phosphoribosyltransferase (EC 2.4.2.10).
- pyrR. Element: GAACCTTTAAAAAAT... at -115 (score 64.1). Genes: pyrR (OB1487): Uracil phosphoribosyltransferase (EC 2.4.2.9) / Pyrimidine operon regulatory protein PyrR.

Biological process: Pyrimidine metabolism
Effector: PyrR
Regulator family: RF00515
Regulog: PyrR - Bacillales
